Drug: Tyropanoate sodium (USAN)
KEGG drug D01884
Also called: Sodium tyropanoate (JAN/INN); Bilopaque (TN)

Properties:
Formula: C15H17I3NO3. Na
Exact mass: 662.8240
Mol weight: 663.00

Efficacy:
Diagnostic aid (radiopaque medium, cholecystographic)

Classification:
Anatomical Therapeutic Chemical (ATC) classification > V VARIOUS > V08 CONTRAST MEDIA > V08A X-RAY CONTRAST MEDIA, IODINATED > V08AC Watersoluble, hepatotropic X-ray contrast media > V08AC09 Tyropanoic acid

Comment:
ATC code: V08AC09

Cross-references:
CAS: 7246-21-1
PubChem: 7848946
LigandBox: D01884
NIKKAJI: J8.916H
